8-epi-ilicicolin H (cpd39015) in ModelSEED biochemistry

formula C27H30NO4, charge -1; SMILES C/C=C/[C@@H]1[C@H]2C[C@@H](C)CC[C@@H]2C(C)=C[C@@H]1C(=O)c1c(O)[n-]cc(-c2ccc(O)cc2)c1=O; InChIKey WMYRXEKKVFUTND-NMEWZTTESA-M

ChEBI 155888

Formed in:
- 3-[(2E,4E,8S,10E,12Z)-4,8-dimethyltetradeca-2,4,10,12-tetraenoyl]-4-hydroxy-5-(4-hydroxyphenyl)-1,2-dihydropyridin-2-one => 8-epi-ilicicolin H (rxn55714)
Consumed in:
- 8-epi-ilicicolin H <=> ilicicolin H (rxn55716)